Insulin-Like Peptide Receptor-Mediated Signaling Pathways Orchestrate Regulation of Growth in the Pacific Oyster (Crassostrea gigas), as Revealed by Gene Expression Profiles
Insulin-Like Peptide Receptor-Mediated Signaling Pathways Orchestrate Regulation of Growth in the Pacific Oyster (Crassostrea gigas), as Revealed by Gene Expression Profiles. Yongjing Li, et al. Int J Mol Sci. 2021 May;22(10):5259. PMC8156652, F9

The proposed model of the role of the ILPR-mediated and IIS signaling pathways in the growth regulation of C. gigas. The binding of the insulin-like peptide to its receptor (ILPR) induces conformational changes in the alpha and beta subunits of the receptor. The IRS binds to the activated sites of the beta subunits and transduces signal to the cell through the PI3K-AKT and RAS-MAPK signaling pathways. The other elements, including PTEN, GSK3β, FoxO, and TOR, could regulate the activation of the PI3K-AKT signaling pathway in C. gigas through a similar mechanism as in vertebrates. The rapamycin-sensitive TORC1 (TOR complex 1) activates the translational regulator S6K (S6 kinase), leading to increased protein synthesis in the presence of nutrients, and the S6K could inhibit the activity of the IRS, finally regulating the PI3K-AKT and RAS-MAPK signaling pathways. Arrow (black line) and inhibitory sign (red line) indicate promotion and suppression, respectively.

Text mining of the figure suggests these Homo sapiens genes: GRB2, PTEN, GSK3B
